Ube2e2 (MGI:MGI:2384997)
GO-CAM causal activity model. Organism: Mus musculus.

Annotated activities:
- Ube2e2 acts causally upstream of or within DNA damage response [GO_REF:0000008]
- Ube2e2 acts causally upstream of or within positive regulation of G1/S transition of mitotic cell cycle [GO_REF:0000008]
- Ube2e2 has ubiquitin conjugating enzyme activity [GO_REF:0000008]